A human signalling or metabolic network element (an asterisk marks a variant)

Definition
Ca2+(extracellular) -- VGCC -> Ca2+ -- MCU -> Ca2+(mito) -- MPTP -> CYCS == APAF1 -> CASP9 -> (CASP3,CASP7)

Steps
(1) Ca2+(extracellular) (Calcium cation) is converted or moved to Ca2+ (Calcium cation) by VGCC (CACNA1S, CACNA1C, CACNA1D, CACNA1F, CACNA1A, CACNA1B, CACNA1E, CACNA1G, CACNA1H, CACNA1I).
(2) Ca2+ is converted or moved to Ca2+(mito) (Calcium cation) by MCU.
(3) Ca2+(mito) binds MPTP (VDAC1, VDAC2, VDAC3, SLC25A4, SLC25A5, SLC25A6, SLC25A31).
(4) MPTP leads to CYCS.
(5) CYCS forms a complex with APAF1.
(6) APAF1 activates CASP9.
(7) CASP9 activates (CASP3,CASP7).

Metabolites
- Calcium cation (C00076)
- Calcium cation (C00076)
- Calcium cation (C00076)

Genes
- CACNA1S; calcium voltage-gated channel subunit alpha1 S (GeneID 779)
- CACNA1C; calcium voltage-gated channel subunit alpha1 C (GeneID 775)
- CACNA1D; calcium voltage-gated channel subunit alpha1 D (GeneID 776)
- CACNA1F; calcium voltage-gated channel subunit alpha1 F (GeneID 778)
- CACNA1A; calcium voltage-gated channel subunit alpha1 A (GeneID 773)
- CACNA1B; calcium voltage-gated channel subunit alpha1 B (GeneID 774)
- CACNA1E; calcium voltage-gated channel subunit alpha1 E (GeneID 777)
- CACNA1G; calcium voltage-gated channel subunit alpha1 G (GeneID 8913)
- CACNA1H; calcium voltage-gated channel subunit alpha1 H (GeneID 8912)
- CACNA1I; calcium voltage-gated channel subunit alpha1 I (GeneID 8911)
- MCU; mitochondrial calcium uniporter (GeneID 90550)
- VDAC1; voltage dependent anion channel 1 (GeneID 7416)
- VDAC2; voltage dependent anion channel 2 (GeneID 7417)
- VDAC3; voltage dependent anion channel 3 (GeneID 7419)
- SLC25A4; solute carrier family 25 member 4 (GeneID 291)
- SLC25A5; solute carrier family 25 member 5 (GeneID 292)
- SLC25A6; solute carrier family 25 member 6 (GeneID 293)
- SLC25A31; solute carrier family 25 member 31 (GeneID 83447)
- CYCS; cytochrome c, somatic (GeneID 54205)
- APAF1; apoptotic peptidase activating factor 1 (GeneID 317)
- CASP9; caspase 9 (GeneID 842)
- CASP3; caspase 3 (GeneID 836)
- CASP7; caspase 7 (GeneID 840)

This network is VGCC-Ca2+ -apoptotic pathway.
KEGG network element N00967, Homo sapiens
Type: Reference

Network maps
- Alzheimer disease (nt06460)
- Parkinson disease (nt06463)
- Huntington disease (nt06461)
- Spinocerebellar ataxia (nt06462)
- Prion disease (nt06465)
- Pathways of neurodegeneration (nt06466)

Pathways
- Glutamatergic synapse (hsa04724)

References
- Catterall WA. Voltage-gated calcium channels. Cold Spring Harb Perspect Biol 3:a003947 (2011) doi:10.1101/cshperspect.a003947
- Catterall WA et al. Structure and Pharmacology of Voltage-Gated Sodium and Calcium Channels. Annu Rev Pharmacol Toxicol 60:133-154 (2020) doi:10.1146/annurev-pharmtox-010818-021757
- Kondratskyi A et al. Ion channels in the regulation of apoptosis. Biochim Biophys Acta 1848:2532-46 (2015) doi:10.1016/j.bbamem.2014.10.030
- Giorgi C et al. Calcium Dynamics as a Machine for Decoding Signals. Trends Cell Biol 28:258-273 (2018) doi:10.1016/j.tcb.2018.01.002
- Bahar E et al. ER Stress-Mediated Signaling: Action Potential and Ca(2+) as Key Players. Int J Mol Sci 17:E1558 (2016) doi:10.3390/ijms17091558
